MNXR160860: Phospholipase A2 (20:5(5Z,8Z,11Z,14Z,17Z)/18:3(9Z,12Z,15Z)) (phosphatidylcholine)

Reaction: 1-20:5(5Z,8Z,11Z,14Z,17Z)-2-lysophosphatidylcholine + (9Z,12Z,15Z)-octadecatrienoate = Phosphatidylcholine(20:5(5Z,8Z,11Z,14Z,17Z)/18:3(9Z,12Z,15Z)) + H2O
Not balanced or not checked.
Compounds:
- 1-20:5(5Z,8Z,11Z,14Z,17Z)-2-lysophosphatidylcholine (MNXM1091654; biggM:1agpc205)
- (9Z,12Z,15Z)-octadecatrienoate (MNXM1108303; chebi:32387), C18H29O2, charge -1, SMILES CC/C=C\C/C=C\C/C=C\CCCCCCCC(=O)[O-]
- Phosphatidylcholine(20:5(5Z,8Z,11Z,14Z,17Z)/18:3(9Z,12Z,15Z)) (MNXM1093800; biggM:pc205n3183n3)
- H2O (WATER; mnx:WATER), H2O, charge 0, SMILES [H]O[H]

The same reaction in each source database:
- BiGG PLA2PC_EPA_ALNA_c (Phospholipase A2 (20:5(5Z,8Z,11Z,14Z,17Z)/18:3(9Z,12Z,15Z)) (phosphatidylcholine)): H+ + Alpha-Linolenic acid, C18:3, n-3 + 1-20:5(5Z,8Z,11Z,14Z,17Z)-2-lysophosphatidylcholine = H2O H2O + Phosphatidylcholine(20:5(5Z,8Z,11Z,14Z,17Z)/18:3(9Z,12Z,15Z))
